An enzyme

## Reaction
  2,4-diacetamido-2,4,6-trideoxy-alpha-D-mannopyranose + phosphoenolpyruvate + H2O = N,N'-diacetyllegionaminate + phosphate

## Reactions in KEGG
  2,4-Diacetamido-2,4,6-trideoxy-D-mannopyranose + Phosphoenolpyruvate + H2O <=> N,N'-Diacetyllegionaminate + Orthophosphate (R10304)

## Substrates
  2,4-diacetamido-2,4,6-trideoxy-alpha-D-mannopyranose; phosphoenolpyruvate; H2O

## Products
  N,N'-diacetyllegionaminate; phosphate

## Pathways
  O-Antigen nucleotide sugar biosynthesis (map00541)
  Metabolic pathways (map01100)

The enzyme described above: N,N'-diacetyllegionaminate synthase
EC 2.5.1.101
Class: Transferases > Transferring alkyl or aryl groups, other than methyl groups > Transferring alkyl or aryl groups, other than methyl groups (only sub-subclass identified to date)
Systematic name: phosphoenolpyruvate:2,4-diacetamido-2,4,6-trideoxy-alpha-D-mannopyranose 1-(2-carboxy-2-oxoethyl)transferase
Also called: neuB (gene name); legI (gene name)

## Comment
  Requires a divalent metal such as Mn2+. Isolated from the bacteria Legionella pneumophila and Campylobacter jejuni, where it is involved in the biosynthesis of legionaminic acid, a virulence-associated, cell surface sialic acid-like derivative.

## Orthologs
  N,N'-diacetyllegionaminate synthase (legI, neuB2, K18430)

## History
  EC 2.5.1.101 created 2012

## References
  Glaze PA et al. Biosynthesis of CMP-N,N'-diacetyllegionaminic acid from UDP-N,N'-diacetylbacillosamine in Legionella pneumophila. Biochemistry 47:3272-82 (2008) PMID:18275154
  Schoenhofen IC et al. The CMP-legionaminic acid pathway in Campylobacter: biosynthesis involving novel GDP-linked precursors. Glycobiology 19:715-25 (2009) PMID:19282391
